Isoetharine
Mus musculus, Comparative Toxicogenomics Database, MeSH D007528

Effects on cell and tissue processes:
- Isoetharine promotes the reaction [INS protein results in increased establishment of protein localization to plasma membrane], in 3T3-L1 Cells (PMID 30591588)
- Isoetharine promotes the reaction [[INS protein results in increased establishment of protein localization to plasma membrane] which affects the localization of SLC2A4 protein], in 3T3-L1 Cells (PMID 30591588)
